Proposed mechanisms of bilirubin modulation of TLR4 signaling
Bilirubin inhibits the up-regulation of inducible nitric oxide synthase by scavenging reactive oxygen species generated by the toll-like receptor 4-dependent activation of NADPH oxidase. Gila Idelman, et al. Redox Biol. 2015 Aug;5:398-408. PMC4506991, F7

Proposed mechanisms of bilirubin modulation of TLR4 signaling. The interaction of LPS with TLR4 activates the MyD88-dependent pathway (leading to the up-regulation of IL-6), and the TRIF-dependent pathway (which induces the expression of Inf-β). LPS further stimulates the TLR4-dependent activity of Nox, resulting in the generation of superoxide that dismutates to form hydrogen peroxide. Intracellular hydrogen peroxide stimulates the nuclear translocation and interaction of HIF-1α with ARNT, which binds to the HRE in the iNOS promoter and induces gene expression. TCDD activates the translocation and binding of AhR to ARNT, causing up-regulation of Cyp1A1 through binding to the xenobiotic response element (XRE). Reciprocal activation of Cyp1A1 and iNOS appears to occur as a result of competition for ARNT binding. Bilirubin inhibits the LPS-stimulated induction of iNOS by scavenging Nox-derived ROS, and also suppresses the TLR4-dependent up-regulation of Inf-β. Due to the relatively weak activation of AhR by physiological concentrations of bilirubin, it is unclear whether this mechanism plays a significant role in iNOS regulation under normal circumstances.

Possible Homo sapiens genes, matched automatically to the figure's text: TLR4, MYD88, ARNT, AHR, CYP1A1
